protoaustinoid B + AH2 + O2 = preaustinoid A + A + H2O
Rhea reaction RHEA:65180

Left side:
- protoaustinoid B: CHEBI:156380; formula C26H36O5, charge 0; SMILES C=C1[C@@]2(C)C[C@H]3[C@]4(C)CCC(=O)C(C)(C)[C@H]4CC[C@]3(C)[C@]1(C(=O)OC)C(=O)[C@H](C)C2=O
- AH2 [hydrogen donor]: CHEBI:17499; formula H2R, charge 0; SMILES [H]*[H]
- O2 [dioxygen]: CHEBI:15379; formula O2, charge 0; SMILES O=O
Right side:
- preaustinoid A: CHEBI:69023; formula C26H36O6, charge 0; SMILES C=C1[C@@]2(C)C[C@H]3[C@]4(C)CCC(=O)C(C)(C)[C@H]4CC[C@]3(C)[C@]1(C(=O)OC)C(=O)[C@@](C)(O)C2=O
- A [hydrogen acceptor]: CHEBI:13193; formula R, charge 0; SMILES *
- H2O [water]: CHEBI:15377; formula H2O, charge 0; SMILES O
Reaction SMILES (left to right): [H][C@@]12C[C@]3(C)C(=C)[C@@](C(=O)OC)(C(=O)[C@H](C)C3=O)[C@@]1(C)CC[C@]1([H])C(C)(C)C(=O)CC[C@@]21C.[H]*[H].O=O>>[H][C@@]12C[C@]3(C)C(=C)[C@@](C(=O)OC)(C(=O)[C@@](C)(O)C3=O)[C@@]1(C)CC[C@]1([H])C(C)(C)C(=O)CC[C@@]21C.*.[H]O[H]
Status: approved, chemically balanced.

Enzymes curated in Swiss-Prot (1 proteins, 1 organisms):
- Penicillium brasilianum: prhJ, FAD-binding monooxygenase prhJ (A0A1E1FFN7; physiological direction left-to-right; experimental; PMID:27602587)

Literature: PMID:27602587
